# MBIP
Organism: Homo sapiens
Identifier: Q9NS73
Protein name: MAP3K12-binding inhibitory protein 1

Regulation collected from pathway and interaction resources:
1. MAP3K12 (Mitogen-activated protein kinase kinase kinase 12) acts on MBIP [HPRD, Lit-BM-17, PhosphoPoint; PMID 10801814]
2. Signalling regulators without a cited paper, each acts on MBIP: BUB1 [PhosphoPoint]
3. Binding partners, no direction known: BFSP2 [HINT, IntAct; PMID 25910212, 25416956]; CCDC85B [HPRD, SPIKE; PMID 16189514]; CEP63 [HPRD, SPIKE; PMID 16189514, 17145710]; COPS4 [HPRD, SPIKE; PMID 16189514]; DGCR6L [HPRD, SPIKE; PMID 16189514]; EPB41L3 [HPRD, SPIKE; PMID 16189514, 16713569]; FXR2 [HPRD, IntAct, SPIKE; PMID 16189514, 19060904, 16713569]; KAT14 [HINT, HPRD, HuRI, IntAct, SPIKE; PMID 33961781, 16189514, 19060904, 32296183]; LMO3 [HPRD, SPIKE; PMID 16189514, 16713569]; MBIP [HPRD, IntAct; PMID 10801814, 16189514, 19060904]; MCM7 [HPRD, SPIKE; PMID 16189514]; NDEL1 [HPRD, SPIKE; PMID 16189514]; NINL [HPRD, SPIKE; PMID 16189514]; PLEKHF2 [HPRD, IntAct, SPIKE; PMID 16189514, 19060904]; PPFIA1 [HPRD, IntAct, SPIKE; PMID 16189514, 19060904, 16713569]; RAP1GDS1 [HPRD, SPIKE; PMID 16189514]; TXLNB [HuRI, IntAct; PMID 31515488, 32296183]; VTA1 [HPRD, SPIKE; PMID 16189514]; WDR5 [HINT, HPRD, HuRI, IntAct, SPIKE; PMID 33961781, 16189514, 25416956, 32296183, 16713569]

Intercellular roles and location: intracellular
SignaLink pathways: Receptor tyrosine kinase